Peptidoglycan recycling in Histophilus somni (strain 2336) (Haemophilus somnus)

Class: Cell wall biogenesis

Member: N-acetylmuramic acid 6-phosphate etherase, gene murQ (HSM_0206), UniProt B0UW11, EC 4.2.1.126
  N-acetyl-D-muramate 6-phosphate + H2O = N-acetyl-D-glucosamine 6-phosphate + (R)-lactate [RHEA:26410]
  Evidence for the pathway: by sequence model
Member: Beta-hexosaminidase, gene nagZ (HSM_1045), UniProt B0UTC6, EC 3.2.1.52
  Hydrolysis of terminal non-reducing N-acetyl-D-hexosamine residues in N-acetyl-beta-D-hexosaminides.
  Location: Cytoplasm
  Function: Plays a role in peptidoglycan recycling by cleaving the terminal beta-1,4-linked N-acetylglucosamine (GlcNAc) from peptide-linked peptidoglycan fragments, giving rise to free GlcNAc, anhydro-N-acetylmuramic acid and anhydro-N-acetylmuramic acid-linked peptides.
  Evidence for the pathway: by sequence model
